Equation: L-5-carboxymethylhydantoin + H2O = N-carbamoyl-L-aspartate + H(+)
Left side:
- L-5-carboxymethylhydantoin [L-5-carboxylatomethylhydantoin(1−)]: CHEBI:57740; formula C5H5N2O4, charge -1; SMILES O=C([O-])C[C@@H]1NC(=O)NC1=O
- H2O [water]: CHEBI:15377; formula H2O, charge 0; SMILES O
Right side:
- N-carbamoyl-L-aspartate [N-carbamoyl-L-aspartate(2−)]: CHEBI:32814; formula C5H6N2O5, charge -2; SMILES NC(=O)N[C@@H](CC(=O)[O-])C(=O)[O-]
- H(+) [hydron]: CHEBI:15378; formula H, charge 1; SMILES [H+]
Reaction SMILES (left to right): O=C([O-])C[C@@H]1NC(=O)NC1=O.[H]O[H]>>NC(=O)N[C@@H](CC(=O)[O-])C(=O)[O-].[H+]
Status: approved, chemically balanced.

Literature: PMID:13163076

Enzyme classification: EC 3.5.2.4, carboxymethylhydantoinase
Gene Ontology function: GO:0047771 carboxymethylhydantoinase activity
Cross-references: MetaCyc CARBOXYMETHYLHYDANTOINASE-RXN; KEGG R02284
Rhea entry RHEA:12028.
